CoA synthesis in Homo sapiens
Subsystem of Recon3D, a genome-scale metabolic model of Homo sapiens. It holds 14 reactions and 10 genes.

1. ATP:pantothenate 4-phosphotransferase Pantothenate and CoA biosynthesis EC:2.7.1.33 (r0579), EC 2.7.1.34
   ATP + Pantetheine → ADP + H+ + Pantetheine 4'-phosphate  (mitochondria)
   Genes: PANK3 or PANK2 or PANK1 or PANK4

2. Panthetheine phosphate adenylyltransferase (PTPATim), EC 2.7.7.3
   ATP + H+ + Pantetheine 4'-phosphate → Dephospho-CoA + Diphosphate  (mitochondria)
   Genes: COASY

3. Dephospho CoA kinase  mitochondrial (DPCOAKm), EC 2.7.1.24
   ATP + Dephospho-CoA → ADP + CoA + H+  (mitochondria)
   Genes: COASY

4. Pantothenate kinase (PNTK), EC 2.7.1.33
   ATP + (R)-Pantothenate → D-4'-Phosphopantothenate + ADP + H+  (cytosol)
   Genes: PANK3 or PANK2 or PANK1 or PANK1 or PANK2 or PANK1 or PANK2 or PANK2 or PANK4

5. 4'-Phosphopantothenate:L-cysteine ligase (PPNCL3), EC 6.3.2.5
   D-4'-Phosphopantothenate + ATP + L-Cysteine → N-((R)-4-Phosphopantothenoyl)-L-cysteine + AMP + H+ + Diphosphate  (cytosol)
   Genes: PPCS

6. Phosphopantothenoylcysteine decarboxylase (PPCDC), EC 4.1.1.36
   N-((R)-4-Phosphopantothenoyl)-L-cysteine + H+ → CO2 + Pantetheine 4'-phosphate  (cytosol)
   Genes: PPCDC

7. Pyrophasphatase (dephospho-CoA) (DPCOAPP), EC 3.6.1.9
   Dephospho-CoA + H2O ⇌ AMP + 2 H+ + Pantetheine 4'-phosphate  (cytosol)
   Genes: ENPP3 or ENPP1

8. Pantetheine-phosphate adenylyltransferase (PTPATi), EC 2.7.7.3
   ATP + H+ + Pantetheine 4'-phosphate → Dephospho-CoA + Diphosphate  (cytosol)
   Genes: COASY

9. Dephospho-CoA kinase (DPCOAK), EC 2.7.1.24
   ATP + Dephospho-CoA → ADP + CoA + H+  (cytosol)
   Genes: COASY

10. Phosphopantothenate-cysteine ligase (PPNCL2), EC 6.3.2.5
   D-4'-Phosphopantothenate + CTP + L-Cysteine → N-((R)-4-Phosphopantothenoyl)-L-cysteine + CMP + H+ + Diphosphate  (cytosol)
   Genes: PPCS

11. Pyrophasphatase (dephospho-CoA, extracellular) (DPCOAPPe), EC 3.6.1.9
   Dephospho-CoA + H2O → AMP + 2 H+ + Pantetheine 4'-phosphate  (extracellular space)

12. Phosphatase, Extracellular (PAN4PPe), EC 3.1.3.-
   H2O + Pantetheine 4'-phosphate → Phosphate + Pantetheine  (extracellular space)

13. ATP:pantetheine 4'-phosphotransferase (APNPT), EC 2.7.1.34, 2.7.1.33
   ATP + Pantetheine → ADP + H+ + Pantetheine 4'-phosphate  (cytosol)
   Genes: PANK3 or PANK2 or PANK1 or PANK4

14. 3-hydroxyisobutyryl-Coenzyme A hydrolase (mitochondrial) (r0596), EC 3.1.2.4
   3-Hydroxypropionyl-CoA + H2O → 3-Hydroxypropanoate + CoA + H+  (mitochondria)
   Genes: HIBCH